fusidic acid biosynthetic gene cluster (FunBGCs FBGC00135)

Organism: Acremonium fusidioides ATCC 14700
Core enzymes: TC (SHC/OSC)

Genes, in cluster order
- fusC1 (QBB00667.1): short-chain dehydrogenase/reductase FusC1
- fusB1 (QBB00666.2): cytochrome P450 monooxygenase FusB1
- fusC2 (QBB00668.1): short-chain dehydrogenase/reductase FusC2
- fusB2 (QBB00669.1): cytochrome P450 monooxygenase FusB2
- fusD (QBB00670.1): acetyltransferase FusD
- fusA (QBB00671.1): oxidosqualene cyclase FusA
- fusB3 (QBB00672.1): cytochrome P450 monooxygenase FusB3
- fusB4 (QBB00673.1): cytochrome P450 monooxygenase FusB4

References: PMID 30972287, doi:10.1016/j.apsb.2018.10.007